Compound: beta-Alanyl-L-arginine
KEGG compound C05340

Properties
  Formula: C9H19N5O3
  Exact mass: 245.1488
  Mol weight: 245.28

Reactions
  ATP + L-Arginine + beta-Alanine <=> ADP + Orthophosphate + beta-Alanyl-L-arginine (R00912, EC 6.3.2.11)
  beta-Alanyl-L-arginine + H2O <=> beta-Alanine + Amino acid(Arg-) (R03935, EC 3.4.13.4)

Pathways
  beta-Alanine metabolism (map00410)
  Metabolic pathways (map01100)

Cross-references
  PubChem: 7718
  ChEBI: 28712
  J-GLOBAL: J2.755.554C
